# glycerol uptake operon antiterminator
KEGG ortholog K02443
Symbol: glpP

[Functional classification]
* KEGG Orthology (KO) > Brite Hierarchies > Protein families: genetic information processing > Transcription factors
* Transcription factors > Prokaryotic type > Other transcription factors > Others

[Genes in model organisms]
* Bacillus subtilis subsp. subtilis 168: glpP

[Cross-references]
* COG: COG1954

[References]
* Beijer L et al. The glpP and glpF genes of the glycerol regulon in Bacillus subtilis. J Gen Microbiol 139:349-59 (1993) PMID:8436953
* Glatz E et al. The Bacillus subtilis glpD leader and antiterminator protein GlpP provide a target for glucose repression in Escherichia coli. FEMS Microbiol Lett 162:93-6 (1998) PMID:9595668
